A KEGG ortholog group

Diseases
  Retinitis pigmentosa (H00527)
  Vitreoretinal degeneration (H00805)
  Vitelliform macular dystrophy (H00814)
  Vitreoretinochoroidopathy (H02078)

Functional classification
  KEGG Orthology (KO) > Brite Hierarchies > Protein families: signaling and cellular processes > Transporters
  Transporters > Other transporters > Pores ion channels

This ortholog is bestrophin-1.
KEGG ortholog K13878
Symbol: BEST1, VMD2

Genes in model organisms
  Homo sapiens (human): BEST1
  Mus musculus (house mouse): Best1
  Rattus norvegicus (rat): Best1
  Danio rerio (zebrafish): best1

Cross-references
  GO: 0005254
  TC: 1.A.46.1.1

References
  Kranjc A et al. Regulation of bestrophins by Ca2+: a theoretical and experimental study. PLoS One 4:e4672 (2009) PMID:19262692
  Boon CJ et al. The spectrum of ocular phenotypes caused by mutations in the BEST1 gene. Prog Retin Eye Res 28:187-205 (2009) PMID:19375515
